Serine/threonine-protein kinase SSK22 (SSK22, UniProt P25390)

Organism: Saccharomyces cerevisiae S288C
Cofactors: Phosphate
EC: 2.7.11.1

Function:
Kinase involved in a signal transduction pathway that is activated by changes in the osmolarity of the extracellular environment. Activates the PBS2 MAP kinase kinase by phosphorylation.

Regulation:
Osmolarity two-component system protein SSK1 activates (+) Serine/threonine-protein kinase SSK22
Serine/threonine-protein kinase SSK22 activates (+) MAP kinase kinase PBS2
Phosphorylated Osmolarity two-component system protein SSK1 activates (+) Serine/threonine-protein kinase SSK22